aflavarin biosynthetic gene cluster (FunBGCs FBGC00243)

Organism: Aspergillus flavus NRRL3357
Core enzymes: NR-PKS

Genes, in cluster order
- afvA (G4B84_004582; QMW29247.1): dehydrogenase AfvA
- afvB (G4B84_004583; QMW29248.1): polyketide synthase AfvB
- afvC (G4B84_004584; QMW29249.1): methyltransferase AfvC
- afvD (G4B84_004585; QMW29250.1): methyltransferase AfvD
- afvE (G4B84_004586; QMW29251.1): cytochrome P450 monooxygenase AfvE

References: PMID 26209694, doi:10.1128/EC.00092-15